sorbose dehydrogenase
Rhea reaction RHEA:14713

Enzyme classification: EC 1.1.99.12, sorbose dehydrogenase
Equation: keto-L-sorbose + A = 5-dehydro-D-fructose + AH2
Participants:
- keto-L-sorbose: CHEBI:13172; formula C6H12O6, charge 0; SMILES O=C(CO)[C@@H](O)[C@H](O)[C@@H](O)CO
- A [hydrogen acceptor]: CHEBI:13193; formula R, charge 0; SMILES *
- 5-dehydro-D-fructose: CHEBI:17011; formula C6H10O6, charge 0; SMILES O=C(CO)[C@@H](O)[C@H](O)C(=O)CO
- AH2 [hydrogen donor]: CHEBI:17499; formula H2R, charge 0; SMILES [H]*[H]
Reaction SMILES (left to right): O=C(CO)[C@@H](O)[C@H](O)[C@@H](O)CO.*>>O=C(CO)[C@@H](O)[C@H](O)C(=O)CO.[H]*[H]
Status: approved, chemically balanced.
Gene Ontology function: GO:0050288 sorbose dehydrogenase activity
Cross-references: MetaCyc SORBOSE-DEHYDROGENASE-RXN; KEGG R01696

Literature: PMID:5354025
